An enzyme class
Reactions measured:
- 3-Sulfopyruvate <-> CO2 + Sulfoacetaldehyde

EC 4.1.1.79, sulfopyruvate decarboxylase (SABIO-RK enzyme)
Other names: 3-sulfopyruvate carboxy-lyase (2-sulfoacetaldehyde-forming); sulfopyruvate carboxy-lyase
Class: Lyases > Carbon-carbon lyases > carboxy-lyases